E3 ubiquitin-protein ligase CBL
KEGG ortholog K04707
Symbol: CBL
EC: 2.3.2.27

Pathways:
* ErbB signaling pathway (map04012)
* Ubiquitin mediated proteolysis (map04120)
* Endocytosis (map04144)
* Insulin signaling pathway (map04910)
* Bacterial invasion of epithelial cells (map05100)
* Pathways in cancer (map05200)
* Proteoglycans in cancer (map05205)
* Chronic myeloid leukemia (map05220)

Diseases:
* Noonan syndrome and related disorders (H00523)
* CBL syndrome (H02190)
* Myelodysplastic/myeloproliferative neoplasms (H02410)
* Chronic myelomonocytic leukemia (H02411)
* Atypical chronic myeloid leukemia (H02412)
* Juvenile myelomonocytic leukemia (H02541)

Functional classification:
* KEGG Orthology (KO) > Brite Hierarchies > Protein families: genetic information processing > Membrane trafficking
* KEGG Orthology (KO) > Brite Hierarchies > Protein families: genetic information processing > Ubiquitin system
* Enzymes > 2. Transferases > 2.3  Acyltransferases > 2.3.2  Aminoacyltransferases > 2.3.2.27  RING-type E3 ubiquitin transferase
* Membrane trafficking > Endocytosis > Clathrin-mediated endocytosis > Ubiquitin E3 ligases
* Ubiquitin system > Ubiquitin ligases (E3) > Single Ring-finger type E3 > CBL proteins

Genes in model organisms:
* Homo sapiens (human): CBLC, CBL, CBLB
* Mus musculus (house mouse): Cbl
* Drosophila melanogaster (fruit fly): Cbl
* Caenorhabditis elegans (nematode): sli-1
* Rattus norvegicus (rat): Cblb, Cblc, Cbl
* Danio rerio (zebrafish): cbl

References:
* Wehrle C et al. Angiopoietin-1-induced ubiquitylation of Tie2 by c-Cbl is required for internalization and degradation. Biochem J 423:375-80 (2009) doi:10.1042/BJ20091010
* Joazeiro CA et al. The tyrosine kinase negative regulator c-Cbl as a RING-type, E2-dependent ubiquitin-protein ligase. Science 286:309-12 (1999) doi:10.1126/science.286.5438.309
